The Reovirus FAST Fusion Protein (R-FAST) Family (TC 1.G.7)

Transporter Classification Database family. Class 1: Channels/Pores; subclass 1.G: Viral Fusion Pores.

The FAST proteins are a unique family of virus-encoded cell-cell membrane fusion proteins. In the absence of a cleavable N-terminal signal peptide, a single-pass transmembrane domain (TMD) functions as a reverse signal-anchor to direct the FAST proteins into the plasma membrane in an N(exo)/C(cyt) topology. There is little information available on the role of the FAST protein TMD in the cell-cell membrane fusion reaction. Clancy and Duncan (2009) showed that in the absence of conservation in the length or primary amino acid sequence, the p14 TMD can be functionally exchanged with the TMDs of the p10 and p15 FAST proteins. This is not the case for chimeric p14 proteins containing the TMDs of two different enveloped viral fusion proteins or a cellular membrane protein; such chimeric proteins were defective for both pore formation and syncytiogenesis. TMD structural features that are conserved within members of the FAST protein family presumably play direct roles in the fusion reaction. Molecular modeling suggests that the funnel-shaped architecture of the FAST protein TMDs may represent such a conserved structural and functional motif. Interestingly, although heterologous TMDs exert diverse influences on the trafficking of the p14 FAST protein, these TMDs are capable of functioning as reverse signal-anchor sequences to direct p14 into lipid rafts in the correct membrane topology. Reovirus fusion-associated small transmembrane (FAST) proteins are the only known nonenveloped virus fusogens and are dedicated to inducing cell-to-cell, not virus-cell, membrane fusion. Numerous structural and functional attributes distinguish this family of viral fusogens from all enveloped virus membrane fusion proteins. Both families of viral fusogens play key roles in virus dissemination and pathogenicity but employ different mechanisms to mediate membrane apposition and merger. However, convergence of these distinct families of viral membrane fusion proteins on common pathways needed for pore expansion and syncytium formation suggests syncytiogenesis represents a cellular response to the presence of cell-cell fusion pores. Together, FAST proteins and enveloped virus fusion proteins provide insight into the process of cell-cell membrane fusion and syncytium formation (Ciechonska and Duncan 2014).